Ca activated K+ channels

Organism: Homo sapiens
Source: Reactome R-HSA-1296052; GO: positive regulation of potassium ion transmembrane transport (GO:1901381)

Ca2+ activated potassium channels are expressed in neuronal and non-neuronal tissue such as smooth muscle, epithelial cell and sensory cells. Ca2+ activated potassium channels are activated when the Ca2+ ion concentration increased, The efflux of K+ via these channels leads to repolarization/hyperpolarization of the membrane potential which limits the Ca2+ influx though voltage activated Ca2+ channels (VGCC) thereby regulating the influx of Ca2+ flow via VGCC.
References, PMID: 19074509, 20178789, 19149539, 20859064

Part of: Potassium Channels

Steps (the source gives no order):

1. Activation of Ca2+ activated Potassium channels with Intermediate conductance
K+ [cytosol] -> K+ [extracellular region]
Enzyme or catalyst: KCNN4 [plasma membrane], potassium channel activity
Intermediate conductance K+ channels are restricted to non neuronal tissues like epithelia, blood cells and are activated by intracellular Ca2+ ion concentration.
Activation of Ca2+ activated K+ channels with intermediate conductance leads to K+ efflux in to the extracellular space.
References, PMID: 19074509

2. Activation of Ca2+ activated Potassium channels with large conductance
K+ [cytosol] -> K+ [extracellular region]
Enzyme or catalyst: BK channel [plasma membrane], potassium channel activity
Increase in intracellular concentration of Ca2+ ions and membrane depolarization cooperatively activates BKca, which exhibit large unitary conductance. Ca2+ activated potassium channels. Activation leads to K+ efflux which changes the membrane potential, which leads to inactivation voltage activated Ca2+ channels. BKca are involved in regulation of smooth muscle tone, microbial killing in leukocytes and modulation of neurotransmitter release.
Activation of BKca channel with increase in intracellular concentration of Ca2+ leads to efflux of K+ into the extracellular space, which contributes to hyperpolarization of the membrane potential.
Where:
  BK channel = complex of 4 KCNMA1, 4 BK channel beta subunit
  BK channel beta subunit = any of KCNMB1, KCNMB2, KCNMB3, KCNMB4
References, PMID: 20178789, 20859064

3. Activation of Ca2+ activated Potassium channels with small conductance
K+ [cytosol] -> K+ [extracellular region]
Enzyme or catalyst: Small conductance Ca2+ activated potassium channel [plasma membrane], potassium channel activity
Small conductance Ca2+ activated potassium channels (SKca) are solely activated by intracellular Ca2+ concentration. SKca channels form functional tetramers. SKca channels control the contractility of uterus, maintian vascular tone, modulate hormone secretion, control cell volume in red blood cells and activation of microglia and lymphocytes.
Actiavtion of SKca channels is triggered by increase in the intracellular Ca2+ ion concentration. Activation of Skca channels leads to relatively small K+ ion effluxes.
Where:
  Small conductance Ca2+ activated potassium channel = complex of 4 Small conductance Ca2+ activated potassium channel subunits
  Small conductance Ca2+ activated potassium channel subunits = any of KCNN1, KCNN2, KCNN3
References, PMID: 19074509

Members (9): KCNMA1, KCNMB1, KCNMB2, KCNMB3, KCNMB4, KCNN1, KCNN2, KCNN3, KCNN4